Pathway figure: Mechanisms in microglial activation and neuroinflammation triggered by periodontal pathogens
Paper: The oral-brain axis: can periodontal pathogens trigger the onset and progression of Alzheimer’s disease?. Ruohan Li, et al. Front Microbiol. 2024;15(NA). PMC10868393, F2
Automatic matches of the figure's words to Homo sapiens gene names (unchecked): F2RL1, NR1I2, SLC52A1, AKT1, AKT2, AKT3, PIK3CA, PIK3CB, PIK3CD, PIK3CG, PIK3R3, PIK3R4, PIK3R5, PIK3R6, PIK3R1, PIK3R2, EPHB2, MAPK1, MAPK3, IRF6, TLR1, TLR2, TLR3, TLR4, TLR5, TLR6, TLR7, TLR8, TLR9, TLR10, RELA, SYT1, GORASP1, WNK1, NFKB1, CD40, ARHGEF7, ASCC1, H3P40, NLRP3, TYRP1, TNF, IL6, IL1A, IL1B

Caption: Mechanisms in microglial activation and neuroinflammation triggered by periodontal pathogens. Upon reaching the brain, periodontal pathogens and/or their toxins induce a transition of microglia from a quiescent state to an activated state. LPS can bind to TLR receptors on the cell membrane, starting CatB to facilitate IL-1β production through the NF-κB signaling pathway. Periodontal pathogens and OMVs may enter microglia via endocytosis, stimulating the caspase-1 production and IL-1β release through activating NLRP3 inflammasome, while CatB is also involved in NLRP3 inflammasome activation. Furthermore, gingipains derived from periodontal pathogens, upon binding to PAR2, could potentially contribute to releasing IL-6 and TNF-α through the PI3K/AKT and ERK pathways. As a result, microglia release an array of inflammatory mediators and complement C1q, inducing neuroinflammation. Created with BioRender.com
